MRPS30 (Homo sapiens): relations recorded in Comparative Toxicogenomics Database
Gene-to-gene relations here were derived automatically, often by joining two papers through a shared chemical. They need not mean that one gene acts on the other.

MRPS30 has its state changed by AQP7 [PMID 11972053, 32406909]; AQP9 [PMID 11972053, 19341753, 32406909]; AS3MT [PMID 28537708, 32406909]; CTSL [PMID 23968587, 32406909]; GSTO1 [PMID 16930657, 32406909]; PNP [PMID 12928150, 19248796, 32406909]; SLCO1B1 [PMID 16479312, 32406909].
MRPS30 is affected by (-)-anisomycin [PMID 24247028]; 2,3,7,8-tetrachlorodibenzodioxine [PMID 17101203]; 2-palmitoylglycerol [PMID 37199045]; Arsenic Trioxide [PMID 20458559, 22521957]; Bisphenol B [PMID 34186270]; CGP 52608 [PMID 28238834]; N(alpha)-methyl-L-tryptophan [PMID 31054353]; aflatoxin B1 [PMID 27153756]; aristolochic acid A [PMID 33212167]; arsenite(3-) [PMID 32406909]; atrazine [PMID 22378314, 31315571]; benzo[a]pyrene [PMID 27901495]; bisphenol A [PMID 31601247]; cobalt dichloride [PMID 19376846]; cyclosporin A [PMID 25562108]; cylindrospermopsin [PMID 24921660]; deoxynivalenol [PMID 24247028, 31863870, 35307453]; fulvestrant [PMID 31601247]; irinotecan [PMID 18927307]; ivermectin [PMID 32959892]; ketoconazole [PMID 36621641]; leflunomide [PMID 28988120, 29427785]; methylarsonous acid [PMID 23487506]; ozone [PMID 35430440]; paracetamol [PMID 25704631, 29067470].
MRPS30 is affected by potassium chromate [PMID 22714537]; ribonucleotide; silicon dioxide [PMID 25895662]; sodium arsenite [PMID 22714537]; valproic acid [PMID 29154799].
MRPS30 is in a complex with G3BP1; RORA.